BRD9 regulates RAD51 and RAD54L in double-strand break repair via homologous recombination (Human)
GO-CAM causal activity model. Organism: Homo sapiens.

Activities:
1. protein-lysine-acetyltransferase activity, enabled by KAT2A [direct assay: PMID 27796307]
   input: RAD54L [PMID 32457312]
   provides input for step 3 (BRD9 protein-macromolecule adaptor activity) [direct assay: PMID 27796307, PMID 32457312]
2. protein-lysine-acetyltransferase activity, enabled by KAT2B [direct assay: PMID 23932781]
   input: BRD9 [PMID 32457312]
   directly positively regulates (+) step 3 (BRD9 protein-macromolecule adaptor activity) [direct assay: PMID 32457312]
3. protein-macromolecule adaptor activity, enabled by BRD9 [direct assay: PMID 32457312]
   input: RAD51 [PMID 32457312]; RAD54L [PMID 32457312]
   occurs in: site of double-strand break [PMID 32457312]
   part of: double-strand break repair via homologous recombination [PMID 32457312]
   directly positively regulates (+) step 4 (RAD54L ATP-dependent activity, acting on DNA) [direct assay: PMID 32457312]
4. ATP-dependent activity, acting on DNA, enabled by RAD54L [direct assay: PMID 12205100]
   occurs in: site of double-strand break [PMID 32457312]
   part of: double-strand break repair via homologous recombination [PMID 32457312]
   directly positively regulates (+) step 5 (RAD51 DNA strand exchange activity) [direct assay: PMID 12205100]
5. DNA strand exchange activity, enabled by RAD51 [direct assay: PMID 18417535]
   occurs in: site of double-strand break [PMID 27797818]
   part of: double-strand break repair via homologous recombination [PMID 17996710]
   directly positively regulates (+) step 6 (RAD54L ATP-dependent activity, acting on DNA) [direct assay: PMID 12205100]
6. ATP-dependent activity, acting on DNA, enabled by RAD54L [direct assay: PMID 12205100]
   occurs in: site of double-strand break [PMID 32457312]
   part of: double-strand break repair via homologous recombination [PMID 12205100]

Gene products: BRD9, KAT2A, KAT2B, RAD51, RAD54L